METTL1 (methyltransferase like 1)
Signalling relations curated in SPIKE. Organism: Homo sapiens.

Interacts with: WDR4 (IP) [PMID 16189514]